UMP biosynthesis via salvage pathway in Chromohalobacter israelensis (strain ATCC BAA-138 / DSM 3043 / CIP 106854 / NCIMB 13768 / 1H11) (Chromohalobacter salexigens)

Class: Pyrimidine metabolism

Sub-pathway: UMP from uracil
Step 1 of 1: Uracil phosphoribosyltransferase, gene upp (Csal_2095), UniProt Q1QVR2, EC 2.4.2.9
  UMP + diphosphate = 5-phospho-alpha-D-ribose 1-diphosphate + uracil [RHEA:13017]
  Cofactors: Mg(2+)
  Regulation: Allosterically activated by GTP.
  Evidence for the pathway: by sequence model
